Pathway: isopentenyl diphosphate biosynthesis via DXP pathway
Organism: Shewanella denitrificans (strain OS217 / ATCC BAA-1090 / DSM 15013)

Class: Isoprenoid biosynthesis

Sub-pathway: isopentenyl diphosphate from 1-deoxy-D-xylulose 5-phosphate
Step 2 of 6: 2-C-methyl-D-erythritol 4-phosphate cytidylyltransferase, gene ispD (Sden_1198), UniProt Q12PZ2, EC 2.7.7.60
  2-C-methyl-D-erythritol 4-phosphate + CTP + H(+) = 4-CDP-2-C-methyl-D-erythritol + diphosphate [RHEA:13429]
  Evidence for the pathway: by sequence model
Step 3 of 6: 4-diphosphocytidyl-2-C-methyl-D-erythritol kinase, gene ispE (Sden_0917), UniProt Q12QS1, EC 2.7.1.148
  4-CDP-2-C-methyl-D-erythritol + ATP = 4-CDP-2-C-methyl-D-erythritol 2-phosphate + ADP + H(+) [RHEA:18437]
  Evidence for the pathway: by sequence model
Step 4 of 6: 2-C-methyl-D-erythritol 2,4-cyclodiphosphate synthase, gene ispF (Sden_1199), UniProt Q12PZ1, EC 4.6.1.12
  4-CDP-2-C-methyl-D-erythritol 2-phosphate = 2-C-methyl-D-erythritol 2,4-cyclic diphosphate + CMP [RHEA:23864]
  Cofactors: a divalent metal cation
  Evidence for the pathway: by sequence model
Step 5 of 6: 4-hydroxy-3-methylbut-2-en-1-yl diphosphate synthase (flavodoxin), gene ispG (Sden_1256), UniProt Q12PT4, EC 1.17.7.3
  (2E)-4-hydroxy-3-methylbut-2-enyl diphosphate + oxidized [flavodoxin] + H2O + 2 H(+) = 2-C-methyl-D-erythritol 2,4-cyclic diphosphate + reduced [flavodoxin] [RHEA:43604]
  Cofactors: [4Fe-4S] cluster
  Function: Converts 2C-methyl-D-erythritol 2,4-cyclodiphosphate (ME-2,4cPP) into 1-hydroxy-2-methyl-2-(E)-butenyl 4-diphosphate.
  Evidence for the pathway: by sequence model
